Text mining of the figure suggests these Homo sapiens genes: SIRT1, NLRP3, IL1B, VCAM1, ICAM1, KEAP1, GPX4, CAT

Caption: Mechanisms of natural product and TCM on Atherosclerosis. The natural product demonstrates therapeutic potential against atherosclerosis by concurrently modulating redox homeostasis and immune responses. (1) inhibiting NLRP3 inflammasome activation in macrophages, reducing IL‐1β secretion and lipoatrophy; (2) downregulating VCAM‐1/ICAM‐1 in HUVECs, attenuating leukocyte adhesion; and (3) modulating TLR4‐NF‐κB/MAPK pathways to suppress pro‐inflammatory cytokines (TNF‐α, IL‐1β). Additionally, stabilizes plaques via PI3K/AKT‐mediated caspase‐3 and NF‐κB regulation
Paper: An Up‐to‐Date Review of Traditional Chinese Medicine in the Treatment of Atherosclerosis: Components, Mechanisms, and Therapeutic Potentials. Dilaram Nijat, et al. Phytother Res. 2025 Jul 09;39(8). PMC12337099, F5
Pathway figure: Natural product and TCM on Atherosclerosis
